MNXR140375: reaction in the MetaNetX namespace

Reaction: isorhamnetin 3-O-(6"-O-feruloyl)-glucoside (MNXM114519) + CoA (MNXM727276) = (E)-feruloyl-CoA (MNXM1369395) + isorhamnetin 3-O-beta-D-glucopyranoside (MNXM527533)
Mass and charge balanced.
Compounds:
- isorhamnetin 3-O-(6"-O-feruloyl)-glucoside (MNXM114519; metacycM:CPD-14981), C32H30O15, charge 0, SMILES COC1=CC(C2=C(O[C@@H]3O[C@H](COC(=O)/C=C/C4=CC(OC)=C(O)C=C4)[C@@H](O)[C@H](O)[C@H]3O)C(=O)C3=C(O)C=C(O)C=C3O2)=CC=C1O
- CoA (MNXM727276; chebi:57287), C21H32N7O16P3S, charge -4, SMILES CC(C)(COP(=O)([O-])OP(=O)([O-])OC[C@H]1O[C@@H](N2C=NC3=C2N=CN=C3N)[C@H](O)[C@@H]1OP(=O)([O-])[O-])[C@@H](O)C(=O)NCCC(=O)NCCS
- (E)-feruloyl-CoA (MNXM1369395; chebi:87305), C31H40N7O19P3S, charge -4, SMILES COC1=CC(/C=C/C(=O)SCCNC(=O)CCNC(=O)[C@H](O)C(C)(C)COP(=O)([O-])OP(=O)([O-])OC[C@H]2O[C@@H](N3C=NC4=C3N=CN=C4N)[C@H](O)[C@@H]2OP(=O)([O-])[O-])=CC=C1O
- isorhamnetin 3-O-beta-D-glucopyranoside (MNXM527533; chebi:75750), C22H22O12, charge 0, SMILES COC1=C(O)C=CC(C2=C(O[C@@H]3O[C@H](CO)[C@@H](O)[C@H](O)[C@H]3O)C(=O)C3=C(C=C(O)C=C3O)O2)=C1
EC numbers: 2.3.1

The same reaction in each source database:
- MetaCyc RXN-13980: isorhamnetin 3-O-glucoside + feruloyl-CoA => CPD-14981 + coenzyme A
- ModelSEED rxn48238: Feruloyl-CoA + isorhamnetin 3-O-glucoside = CoA + cpd32803
